Organism: Bordetella pertussis (strain Tohama I / ATCC BAA-589 / NCTC 13251)

Sub-pathway: ADP-L-glycero-beta-D-manno-heptose from D-glycero-beta-D-manno-heptose 7-phosphate
Step 4 of 4: ADP-L-glycero-D-manno-heptose-6-epimerase, gene hldD (BP0955), UniProt Q7VZF5, EC 5.1.3.20
  ADP-D-glycero-beta-D-manno-heptose = ADP-L-glycero-beta-D-manno-heptose [RHEA:17577]
  Cofactors: NADP(+)
  Evidence for the pathway: by sequence model

Pathway: ADP-L-glycero-beta-D-manno-heptose biosynthesis (nucleotide-sugar biosynthesis) in Bordetella pertussis (strain Tohama I / ATCC BAA-589 / NCTC 13251).
